Target: C5orf22
Organism: Homo sapiens
Identifier: Q49AR2
Protein name: UPF0489 protein C5orf22

Regulation collected from pathway and interaction resources:
1. E2F4 (Transcription factor E2F4) induces transcription of C5orf22 [HTRI, HTRIdb, DoRothEA confidence D; PMID 11799066, 17531812]
2. Binding partners, no direction known: ELOF1 [HPRD, HuRI, IntAct, SPIKE; PMID 16189514, 32296183, 17145710]; WBP11 [HINT, HPRD, HuRI, IntAct, SPIKE; PMID 33961781, 16189514, 32296183, 17145710]

Intercellular roles and location: intracellular